inpp5ka (ZFIN:ZDB-GENE-070410-101)
Organism: Danio rerio
Type: Gene Ontology causal activity model

Annotated activities:
- inpp5ka acts causally upstream of or within somite development [mutant phenotype: PMID 28190459]
- inpp5ka acts causally upstream of or within camera-type eye development [genetic interaction: PMID 28190456]
- inpp5ka acts causally upstream of or within lens development in camera-type eye [mutant phenotype: PMID 28940338]
- inpp5ka acts causally upstream of or within neuromuscular junction development, skeletal muscle fiber [mutant phenotype: PMID 28190459]
- inpp5ka acts causally upstream of or within skeletal muscle fiber development [mutant phenotype: PMID 28940338]